MNXR132088: 13505

Reaction: PMF (MNXM01) [side 1] + paraquat dichloride (MNXM726935) [side 1] = PMF (MNXM01) [side 2] + paraquat dichloride (MNXM726935) [side 2]
Mass and charge balanced. Transport between compartments.

The same reaction in each source database:
- SABIO-RK 13505#1 (13505): H+ [inside] + Methyl viologen [inside] <=> H+ [outside] + Methyl viologen [outside]
